pathway: Miscellaneous

ModelSEED model template for Gram-positive bacteria, version 7. Each reaction is followed by the functional roles that bring it into a model.

L-Glutamate [extracellular] + H+ [extracellular] <=> L-Glutamate [cytosol] + H+ [cytosol] (rxn05297; conditional)
  requires: Proton/glutamate symport protein OR Glutamate-aspartate carrier protein OR Proton/aspartate symporter OR Proton/glutamate symporter